A lipid-related gene of Drosophila melanogaster (LIPID MAPS Proteome Database).

Similarity: Contains 1 C2 domain.
Similarity: Contains 1 PDZ (DHR) domain.
Similarity: Contains PH domain.
GO function: Rho guanyl-nucleotide exchange factor activity (ISM); calcium-dependent phospholipid binding (ISM)
GO process: mushroom body development (IGI); positive regulation of Rac protein signal transduction (IDA); positive regulation of Rho GTPase activity (ISM); positive regulation of ruffle assembly (IDA); regulation of actin filament polymerization (IDA)
GO component: intracellular (IDA)
Domains: C2 domain; Dbl homology (DH) domain; PDZ domain; Pleckstrin homology domain

Name of this entry: PsGEF, Protostome-specific GEF (Drosophila melanogaster).